ModelSEED biochemistry: compounds

UDP-N-acetylmuramoyl-L-alanyl-D-glutamyl-N6-(L-alanyl-L-seryl)-L-lysyl-D-alanyl-D-alanine (cpd23325): formula C46H72N11O29P2, charge -3, mass 1307.0; SMILES CC(=O)N[C@H]1[C@@H](OP(=O)([O-])OP(=O)([O-])OC[C@H]2O[C@@H](n3ccc(=O)[nH]c3=O)[C@H](O)[C@@H]2O)O[C@H](CO)[C@@H](O)[C@@H]1O[C@H](C)C(=O)N[C@@H](C)C(=O)N[C@H](CCC(=O)N[C@@H](CCCCNC(=O)[C@H](C)NC(=O)[C@@H]([NH3+])CO)C(=O)N[C@H](C)C(=O)N[C@H](C)C(=O)[O-])C(=O)[O-]; InChIKey MHPXOXBTMGUQIU-DDEFLDRYSA-K; synonyms UDP-N-acetylmuramoyl-L-alanyl-D-glutamyl-N6-(L-seryl-L-alanyl)-L-lysyl-D-alanyl-D-alanine; UDP-N-acetylmuramoyl-heptapeptide (W. viridescens); MetaCyc CPD-12272; reaction: H+ + UDP-N-acetylmuramoyl-L-alanyl-D-glutamyl-N6-(L-alanyl)-L-lysyl-D- alanyl-D-alanine + Charged-SER-tRNAs <=> UDP-N-acetylmuramoyl-L-alanyl-D-glutamyl-N6-(L-alanyl-L-seryl)-L-lysyl-D-alanyl-D-alanine + SER-tRNAs (rxn21626)
2,4-pentanediol (cpd23327): formula C5H12O2, charge 0, mass 104.0; SMILES CC(O)CC(C)O; InChIKey GTCCGKPBSJZVRZ-UHFFFAOYSA-N; MetaCyc CPD-12275
(RS)-1,3-butandiol (cpd23328): formula C4H10O2, charge 0, mass 90.0; SMILES CC(O)CCO; InChIKey PUPZLCDOIYMWBV-UHFFFAOYSA-N; synonyms 1,3 butylene glycol; 1,3-Butanediol; 1,3-Butylene glycol; 1,3-butanediol; 1,3-dihydroxybutane; 1-methyl-1,3-propanediol; beta-butylene glycol; butane-1,3-diol; KEGG C20335; MetaCyc CPD-12276
1,3-cyclohexanediol (cpd23329): formula C6H12O2, charge 0, mass 116.0; SMILES OC1CCCC(O)C1; InChIKey RLMGYIOTPQVQJR-UHFFFAOYSA-N; MetaCyc CPD-12277
alpha-Kdo-(2->4)-alpha-Kdo-(2->4)-alpha-Kdo-(2->6)-lipid IVA (cpd23330): formula C92H159N2O44P2, charge -7, mass 2064.0; SMILES CCCCCCCCCCC[C@@H](O)CC(=O)N[C@H]1[C@H](OC[C@H]2O[C@H](OP(=O)([O-])[O-])[C@H](NC(=O)C[C@H](O)CCCCCCCCCCC)[C@@H](OC(=O)C[C@H](O)CCCCCCCCCCC)[C@@H]2O)O[C@H](CO[C@]2(C(=O)[O-])C[C@@H](O[C@]3(C(=O)[O-])C[C@@H](O[C@]4(C(=O)[O-])C[C@@H](O)[C@@H](O)[C@@H]([C@H](O)CO)O4)[C@@H](O)[C@@H]([C@H](O)CO)O3)[C@@H](O)[C@@H]([C@H](O)CO)O2)[C@@H](OP(=O)([O-])[O-])[C@@H]1OC(=O)C[C@H](O)CCCCCCCCCCC; InChIKey VTTDOFKNPMAETP-SGONGESZSA-G; synonyms Kdo3-lipid IVA; MetaCyc CPD-12284; ChEBI 60367; reaction: CMP-KDO + kdo2-lipid iva => CMP + H+ + alpha-Kdo-(2->4)-alpha-Kdo-(2->4)-alpha-Kdo-(2->6)-lipid IVA (rxn21638)
D-isoglutamine (cpd23332): formula C5H10N2O3, charge 0, mass 144.0; SMILES NC(=O)[C@H]([NH3+])CCC(=O)[O-]; InChIKey AEFLONBTGZFSGQ-GSVOUGTGSA-N; MetaCyc CPD-12296
rhizobactin (cpd23348): formula C15H26N3O8, charge -1, mass 377.0; SMILES CC([NH2+]CC[NH2+]C(CCCCNC(=O)CC(O)C(=O)[O-])C(=O)[O-])C(=O)[O-]; InChIKey WLQOWIYGAYASCA-UHFFFAOYSA-M; MetaCyc CPD-12314
bismorphine A (cpd23349): formula C34H38N2O6, charge 2, mass 568.0; SMILES C[NH+]1CC[C@]23c4c5c(-c6cc(O)c7c8c6C[C@@H]6C9C=C[C@H](O)[C@H](O7)[C@]89CC[NH+]6C)cc(O)c4O[C@H]2[C@@H](O)C=CC3[C@H]1C5; InChIKey CPYIEKQJQMBWIB-KJNZIMELSA-P; MetaCyc CPD-12315
bismorphine B (cpd23350): formula C34H38N2O6, charge 2, mass 568.0; SMILES C[NH+]1CC[C@]23c4c5ccc(Oc6cc(O)c7c8c6C[C@@H]6[C@@H]9C=C[C@H](O)[C@H](O7)[C@]89CC[NH+]6C)c4O[C@H]2[C@@H](O)C=C[C@H]3[C@H]1C5; InChIKey NPUAGQSOGDMMPN-GVXQIZHASA-P; MetaCyc CPD-12316
3-hydroxypyridine (cpd23351): formula C5H5NO, charge 0, mass 95.0; SMILES Oc1cccnc1; InChIKey GRFNBEZIAWKNCO-UHFFFAOYSA-N; MetaCyc CPD-12318
orcein (cpd23353): formula C28H24N2O7, charge 0, mass 500.0; SMILES CC1=CC(=O)C=C([O-])C1=[NH+]c1c(O)cc2oc3cc(O)c(Nc4c(C)cc(O)cc4O)c(C)c3c2c1C; InChIKey WCKPFWXKUVJKRF-UHFFFAOYSA-N; synonyms pacein; MetaCyc CPD-12326
1-cyanopropane (cpd23354): formula C4H7N, charge 0, mass 69.0; SMILES CCCC#N; InChIKey KVNRLNFWIYMESJ-UHFFFAOYSA-N; synonyms butyronitrile; n-butyronitrile; n-propyl cyanide; propyl cyanide; MetaCyc CPD-12327; reaction: butanamide => H2O + 1-cyanopropane (rxn47952)
fumigaclavine B (cpd23356): formula C16H21N2O, charge 1, mass 256.0; SMILES C[C@@H]1C[NH+](C)[C@@H]2Cc3c[nH]c4cccc(c34)C2[C@H]1O; InChIKey JUXRVSRUBIFVKE-WDNARXHASA-O; MetaCyc CPD-12330; reaction: Acetyl-CoA + fumigaclavine B <=> CoA + fumigaclavine A (rxn21730)
GA20 methyl ester (cpd23359): formula C20H26O5, charge 0, mass 346.0; SMILES C=C1C[C@]23C[C@@]1(O)CC[C@H]2[C@@]12CCC[C@](C)(C(=O)O1)[C@H]2[C@@H]3C(=O)OC; InChIKey SXJSUTBDMIRVGQ-QPLUWCFDSA-N; synonyms MeGA20; carboxymethyl GA20; gibberellin A20 methyl ester; methyl GA20; methyl gibberellin A20; MetaCyc CPD-12333; reaction: S-Adenosyl-L-methionine + Gibberellin 20 <=> S-Adenosyl-homocysteine + GA20 methyl ester (rxn21728)
fumigaclavine C (cpd23360): formula C23H31N2O2, charge 1, mass 366.0; SMILES C=CC(C)(C)c1[nH]c2cccc3c2c1C[C@@H]1C3[C@@H](OC(C)=O)[C@H](C)C[NH+]1C; InChIKey OSICWVVWEXKSBD-XINZZLORSA-O; MetaCyc CPD-12338; reaction: DMAPP + fumigaclavine A <=> PPi + fumigaclavine C (rxn21731)
CPD-12345 (cpd23362): formula C28H43N10O15P2R2, charge 1; SMILES *[NH2+][C@@H](CC1=NC(CC[C@@H](C(N)=O)[N+](C)(C)C)[N+]([C@@H]2O[C@H](COP(=O)([O-])OP(=O)([O-])OC[C@H]3O[C@@H](n4cnc5c(N)ncnc54)[C@H](O)[C@@H]3O)[C@@H](O)[C@H]2O)=C1)C(*)=O; synonyms N-(ADP-D-ribosyl)diphthamide-[translation elongation factor 2]; elongation factor 2 N-(ADP-D-ribosyl)diphthamide; MetaCyc CPD-12345; reaction: NAD + DIPHTHAMIDE <=> H+ + Nicotinamide + CPD-12345 (rxn21737)
4,6-dimethoxy-2-[(8'Z,11'Z)-8',11',14'-pentadecatriene]resorcinol (cpd23363): formula C23H34O3, charge 0, mass 374.0; SMILES C=CC/C=C\C/C=C\CCCCCCCc1cc(OC)cc(OC)c1O; InChIKey XQMKMAVTAIVPEY-HZJYTTRNSA-N; synonyms methoxydihydrosorgoleone; MetaCyc CPD-12348; reaction: dihydrosorgoleone + Methylated-methyl-acceptors <=> H+ + 4,6-dimethoxy-2-[(8'Z,11'Z)-8',11',14'-pentadecatriene]resorcinol + Demethylated-methyl-acceptors (rxn21747)
GA34 methyl ester (cpd23365): formula C20H26O6, charge 0, mass 362.0; SMILES C=C1C[C@]23C[C@@H]1CC[C@H]2[C@@]12C[C@H](O)[C@H](O)[C@](C)(C(=O)O1)[C@H]2[C@@H]3C(=O)OC; InChIKey KWOJOQRTFRJBKX-WRLHIJJLSA-N; synonyms MeGA34; gibberellin A34 methyl ester; methyl GA34; methyl gibberellin A34; MetaCyc CPD-12350; reaction: S-Adenosyl-L-methionine + Gibberellin A34 <=> S-Adenosyl-homocysteine + GA34 methyl ester (rxn21752)
16, 17-dihydro-16alpha, 17-dihydroxy GA4 (cpd23370): formula C19H25O7, charge -1, mass 366.0; SMILES C[C@]12C(=O)O[C@]3(CC[C@@H]1O)[C@@H]1CC[C@@H]4C[C@]1(C[C@]4(O)CO)[C@@H](C(=O)[O-])[C@@H]32; InChIKey PXILXJZAZQLESA-GCEKEWBKSA-M; synonyms 16, 17-dihydro-16alpha, 17-dihydroxy gibberellin A4; 16,17-dihydro-16alpha,17-dihydroxy GA4; 16,17-dihydro-16alpha,17-dihydroxy gibberellin A4; 16alpha, 17-[OH]2 GA4; 16alpha, 17-[OH]2 gibberellin A4; MetaCyc CPD-12355; reaction: H2O + 16alpha, 17-epoxy GA4 <=> 16, 17-dihydro-16alpha, 17-dihydroxy GA4 (rxn21774)
16, 17-dihydro-16alpha, 17-dihydroxy GA12 (cpd23373): formula C20H28O6, charge -2, mass 366.0; SMILES C[C@@]12CCC[C@@](C)(C(=O)[O-])[C@H]1[C@H](C(=O)[O-])[C@@]13C[C@@H](CC[C@@H]21)[C@@](O)(CO)C3; InChIKey BOUZNRKTKNKATH-UVFHUSQUSA-L; synonyms 16, 17-dihydro-16alpha, 17-dihydroxy gibberellin A12; 16,17-dihydro-16alpha,17-dihydroxy gibberellin A12; 16alpha, 17-[OH]2 GA12; 16alpha, 17-[OH]2 gibberellin A12; MetaCyc CPD-12360; reaction: H2O + 16alpha, 17-epoxy GA12 <=> 16, 17-dihydro-16alpha, 17-dihydroxy GA12 (rxn21775)
16, 17-dihydro-16alpha, 17-dihydroxy GA9 (cpd23374): formula C19H25O6, charge -1, mass 350.0; SMILES C[C@@]12CCC[C@@]3(OC1=O)[C@@H]1CC[C@@H]4C[C@]1(C[C@]4(O)CO)[C@@H](C(=O)[O-])[C@@H]32; InChIKey OXEMPUBMLFVGQQ-UJOVHDGXSA-M; synonyms 16, 17-dihydro-16alpha, 17-dihydroxy gibberellin A9; 16alpha, 17-[OH]2 GA9; 16alpha, 17-[OH]2 gibberellin A9; MetaCyc CPD-12362; reaction: H2O + 16alpha, 17-epoxy GA9 <=> 16, 17-dihydro-16alpha, 17-dihydroxy GA9 (rxn21776)
2-phenylthiourea (cpd23379): MetaCyc CPD-12376
pheomelanin (cpd23381): formula C35H23N6O12R5S3, charge -2; SMILES *c1c(CC([NH3+])C(=O)[O-])c(*)c2scnc2c1O.*c1c(O)c2c(c(*)c1CC([NH3+])C(=O)[O-])SC(c1c(O)c3c(c4c(C)nc(C(=O)[O-])cc14)SC(*)C(C(=O)[O-])=N3)C(=O)N2; MetaCyc CPD-12380; reaction: 8-[(2S)-2-amino-2-carboxylatoethyl]-5-hydroxy-2H-1,4-benzothiazine-3-carboxylate + 7-[(2S)-2-amino-2-carboxylatoethyl]-5-hydroxy-2H-1,4-benzothiazine-3-carboxylate <=> pheomelanin (rxn41262)
8-oxo-7,8-dihydro-2'-deoxyguanosine (cpd23382): formula C10H13N5O5, charge 0, mass 283.0; SMILES Nc1nc2c([nH]c(=O)n2[C@H]2C[C@H](O)[C@@H](CO)O2)c(=O)[nH]1; InChIKey HCAJQHYUCKICQH-VPENINKCSA-N; synonyms 2'-deoxy-7,8-dihydro-8-oxo-guanosine; 8-hydroxy-2'-deoxyguanosine; 8-hydroxy-deoxyguanosine; 8-oxo-2'-deoxyguanosine; 8-oxo-7-hydrodeoxyguanosine; 8-oxo-dG; 8-oxo-deoxyguanosine; guanosine, 2'-deoxy-7,8-dihydro-8-oxo-; MetaCyc CPD-12381
2-(5,6-dihydroxy-1H-indol-2-yl)-1H-indole-5,6-diol (cpd23407): formula C16H12N2O4, charge 0, mass 296.0; SMILES Oc1cc2cc(-c3cc4cc(O)c(O)cc4[nH]3)[nH]c2cc1O; InChIKey JOKGEXDXSDUJIL-UHFFFAOYSA-N; synonyms 5,6,5',6'-tetrahydroxy-2,2'-biindolyl; MetaCyc CPD-12408
2-(5,6-dihydroxy-1H-indol-4-yl)-1H-indole-5,6-diol (cpd23408): formula C16H12N2O4, charge 0, mass 296.0; SMILES Oc1cc2cc(-c3c(O)c(O)cc4[nH]ccc34)[nH]c2cc1O; InChIKey KXVRIZRVTJPCMG-UHFFFAOYSA-N; MetaCyc CPD-12409
2,4-bis(5,6-dihydroxy-1H-indol-2-yl)-1H-indole-5,6-diol (cpd23409): formula C24H17N3O6, charge 0, mass 443.0; SMILES Oc1cc2cc(-c3cc4c(-c5cc6cc(O)c(O)cc6[nH]5)c(O)c(O)cc4[nH]3)[nH]c2cc1O; InChIKey LFWNBKANHCZNAS-UHFFFAOYSA-N; MetaCyc CPD-12410
4-(2-carboxylato-5,6-dihydroxy-1H-indol-4-yl)-5,6-dihydroxy-1H-indole-2-carboxylate (cpd23410): formula C18H10N2O8, charge -2, mass 384.0; SMILES O=C([O-])c1cc2c(-c3c(O)c(O)cc4[nH]c(C(=O)[O-])cc34)c(O)c(O)cc2[nH]1; InChIKey FXOYAOLSFLTAPO-UHFFFAOYSA-L; MetaCyc CPD-12411
7-(2-carboxylato-5,6-dihydroxy-1H-indol-4-yl)-5,6-dihydroxy-1H-indole-2-carboxylate (cpd23411): formula C18H10N2O8, charge -2, mass 384.0; SMILES O=C([O-])c1cc2c(-c3c(O)c(O)cc4cc(C(=O)[O-])[nH]c34)c(O)c(O)cc2[nH]1; InChIKey MTPMCBLEYQKBMW-UHFFFAOYSA-L; MetaCyc CPD-12412
4,7-bis(2-carboxylato-5,6-dihydroxy-1H-indol-4-yl)-5,6-dihydroxy-1H-indole-2-carboxylate (cpd23412): formula C27H14N3O12, charge -3, mass 575.0; SMILES O=C([O-])c1cc2c(-c3c(O)c(O)c(-c4c(O)c(O)cc5[nH]c(C(=O)[O-])cc45)c4[nH]c(C(=O)[O-])cc34)c(O)c(O)cc2[nH]1; InChIKey YHAOEFXVWLWZML-UHFFFAOYSA-K; MetaCyc CPD-12413
2-(5,6-dihydroxy-1H-indol-7-yl)-1H-indole-5,6-diol (cpd23413): formula C16H12N2O4, charge 0, mass 296.0; SMILES Oc1cc2cc(-c3c(O)c(O)cc4cc[nH]c34)[nH]c2cc1O; InChIKey ZRACRUXIUBFFQC-UHFFFAOYSA-N; MetaCyc CPD-12414
4-(5,6-dihydroxy-1H-indol-2-yl)-2-(5,6-dihydroxy-1H-indol-7-yl)-1H-indole-5,6-diol (cpd23414): formula C24H17N3O6, charge 0, mass 443.0; SMILES Oc1cc2cc(-c3c(O)c(O)cc4[nH]c(-c5c(O)c(O)cc6cc[nH]c56)cc34)[nH]c2cc1O; InChIKey UUZHEFIXDYYLOW-UHFFFAOYSA-N; MetaCyc CPD-12415
4-(5,6-dihydroxy-1H-indol-2-yl)-2--(5,6-dihydroxy-1H-indol-4-yl)-1H-indole-5,6-diol (cpd23415): formula C24H17N3O6, charge 0, mass 443.0; SMILES Oc1cc2cc(-c3c(O)c(O)cc4[nH]c(-c5c(O)c(O)cc6[nH]ccc56)cc34)[nH]c2cc1O; InChIKey YMEQFHOQIKHCTD-UHFFFAOYSA-N; MetaCyc CPD-12416
3-sinapoyloxypropylglucosinolate (cpd23416): formula C21H28NO14S2, charge -1, mass 583.0; SMILES COc1cc(/C=C/C(=O)OCCC/C(=N/OS(=O)(=O)[O-])S[C@@H]2O[C@H](CO)[C@@H](O)[C@H](O)[C@H]2O)cc(OC)c1O; InChIKey ZXNGTIMPVQJBQY-LUPOLDEESA-M; MetaCyc CPD-12417; reaction: Sinapoyl-CoA + 3-hydroxypropyl-glucosinolate <=> CoA + 3-sinapoyloxypropylglucosinolate (rxn21835)
5-S-cysteinyl dopamine (cpd23417): formula C11H17N2O4S, charge 1, mass 272.0; SMILES [NH3+]CCc1cc(O)c(O)c(SCC([NH3+])C(=O)[O-])c1; InChIKey BZYHBWCVRKSWDB-UHFFFAOYSA-O; MetaCyc CPD-12418; reaction: L-Cysteine + Dopamine quinone => 5-S-cysteinyl dopamine (rxn21836)
neuromelanin (cpd23418): MetaCyc CPD-12419
4-benzoyloxybutylglucosinolate (cpd23419): formula C18H24NO11S2, charge -1, mass 495.0; SMILES O=C(OCCCC/C(=N/OS(=O)(=O)[O-])S[C@@H]1O[C@H](CO)[C@@H](O)[C@H](O)[C@H]1O)c1ccccc1; InChIKey IEVWTBIZULGLHA-VUPCDYMOSA-M; MetaCyc CPD-12420; reaction: Benzoyl-CoA + 4-hydroxybutylglucosinolate <=> CoA + 4-benzoyloxybutylglucosinolate (rxn21837)